EC 1.10.3.9: photosystem II

Reaction catalysed:
- 2 a plastoquinone + 4 hnu + 2 H2O = 2 a plastoquinol + O2
Comments:
- Contains chlorophyll a, beta-carotene, pheophytin, plastoquinone, a Mn4Ca cluster, heme and non-heme iron.
- Four successive photoreactions, resulting in a storage of four positive charges, are required to oxidize two water molecules to one oxygen molecule.
Class: Oxidoreductases (EC 1.-.-.-) > Acting on diphenols and related substances as donors (EC 1.10.-.-) > With oxygen as acceptor (EC 1.10.3.-)
Rhea reactions: 2 plastoquinone-9 + 4 hnu + 2 H2O = 2 plastoquinol-9 + O2 (RHEA:30247); 2 a plastoquinone + 4 hnu + 2 H2O = 2 a plastoquinol + O2 (RHEA:36359)

Swiss-Prot proteins (389 in 217 organisms):
- Acaryochloris marina (strain MBIC 11017): psbA1 (B0CB14), psbA2 (A5A8K9), psbD1 (B0C1V6), psbD2 (B0C3P0)
- Acorus calamus (Sweet flag): psbA (Q3V554), psbD (Q3V539)
- Acorus calamus var. americanus (American sweet flag) (Acorus americanus): psbD (Q4FFP4)
- Adiantum capillus-veneris (Maidenhair fern): psbA (Q85C23), psbD (Q85FM2)
- Aethionema cordifolium (Lebanon stonecress): psbA (A4QJ96), psbD (A4QJB0)
- Aethionema grandiflorum (Persian stone-cress): psbA (A4QJI0), psbD (A4QJJ4)
- Agrostis stolonifera (Creeping bentgrass): psbA (A1E9Y8), psbD (A1E9Z3)
- Alexandrium tamarense (Red tide dinoflagellate) (Gonyaulax tamarensis): psbA (Q9TM69)
- Amaranthus hybridus (Slim amaranth): psbA (P02956)
- Amborella trichopoda: psbA (Q70Y17), psbD (Q70Y08)
- Amphidinium carterae (Dinoflagellate): psbA (Q9BBC1)
- Amphidinium operculatum (Dinoflagellate): psbA (Q7HP56)
- Aneura mirabilis (Parasitic liverwort) (Cryptothallus mirabilis): psbA (B0YPN1)
- Angiopteris evecta (Mule's foot fern) (Polypodium evectum): psbA (A2T309), psbD (A2T330)
- Anthoceros angustus (Hornwort) (Anthoceros formosae): psbA (Q85BH5), psbD (Q85AC9)
- Antirrhinum majus (Garden snapdragon): psbD (P69685)
- Antithamnion sp. (Red alga): psbA (P24625)
- Arabidopsis thaliana (Mouse-ear cress): psbA (P83755), psbD (P56761)
- Arabis hirsuta (Hairy rock-cress) (Turritis hirsuta): psbA (A4QJZ9), psbD (A4QK13)
- Atropa belladonna (Belladonna) (Deadly nightshade): psbA (Q7FNT3), psbD (Q8S8X8)
- Barbarea verna (Land cress) (Erysimum vernum): psbA (A4QK85), psbD (A4QKA0)
- Bigelowiella natans (Pedinomonas minutissima) (Chlorarachnion sp. (strain CCMP621)): psbA (Q06J41), psbD (Q06J67)
- Brachypodium distachyon (Purple false brome) (Trachynia distachya): psbD (B3TNB8)
- Brassica napus (Rape): psbA (P18290)
- Bumilleriopsis filiformis (Yellow-green alga): psbA (P48265)
- Buxus microphylla (Littleleaf boxwood) (Japanese boxwood): psbA (A6MM16), psbD (A6MM31)
- Calycanthus floridus var. glaucus (Eastern sweetshrub) (Calycanthus fertilis var. ferax): psbA (Q7YJY8), psbD (Q7YJX7)
- Capsella bursa-pastoris (Shepherd's purse) (Thlaspi bursa-pastoris): psbA (A4QKH2), psbD (A4QKI7)
- Carica papaya (Papaya): psbA (B1A915), psbD (B1A930)
- Ceratophyllum demersum (Rigid hornwort) (Coontail): psbA (A8SE40), psbD (A8SE98)
- Chaetosphaeridium globosum (Charophycean green alga) (Herposteiron globosum): psbA (Q8M9W3), psbD (Q8M9W4)
- Chara vulgaris (Common stonewort): psbA (Q1ACM1), psbD (Q1ACJ7)
- Chlamydomonas moewusii (Chlamydomonas eugametos): psbA (P09752)
- Chlamydomonas reinhardtii (Chlamydomonas smithii): psbA (P07753), psbD (P06007)
- Chloranthus spicatus (Chulantree) (Nigrina spicata): psbA (A6MMA2), psbD (A6MMB7)
- Chlorella ellipsoidea: psbA (P35860)
- Chlorella vulgaris (Green alga): psbA (P56318), psbD (P56319)
- Chlorokybus atmophyticus (Soil alga): psbA (Q19VC4), psbD (Q19VC7)
- Cicer arietinum (Chickpea) (Garbanzo): psbD (B5LMM1)
- Citrus sinensis (Sweet orange) (Citrus aurantium var. sinensis): psbA (Q09MJ8), psbD (Q09MI3)
- Coffea arabica (Arabian coffee): psbA (A0A315), psbD (A0A330)
- Conocephalum conicum (Snakeskin liverwort) (Marchantia conica): psbA (Q9T351)
- Conocephalum japonicum (Liverwort) (Conocephalum supradecompositum): psbA (Q9TNF8)
- Crocosphaera subtropica (strain ATCC 51142 / BH68) (Cyanothece sp. (strain ATCC 51142)): psbA1 (P51759), psbD1 (B1WQ89)
- Crucihimalaya wallichii (Rock-cress) (Arabidopsis campestris): psbA (A4QKR1), psbD (A4QKS6)
- Cryptomeria japonica (Japanese cedar) (Cupressus japonica): psbA (B1VKF9), psbD (B1VKH0)
- Cucumis sativus (Cucumber): psbA (Q2QDA8), psbD (Q4VZN8)
- Cuscuta exaltata (Tall dodder): psbA (A8W3A5), psbD (A8W3B9)
- Cuscuta gronovii (Common dodder) (Epithymum gronovii): psbA (A7M8Y6), psbD (A7M8Z6)
- Cuscuta obtusiflora (Peruvian dodder): psbA (A8W3H2), psbD (A8W3I2)
- Cuscuta reflexa (Southern Asian dodder): psbA (P32036), psbD (A7M961)
- Cuscuta sandwichiana (Hawaiian dodder) (Grammica sandwichiana): psbD (Q49CA8)
- Cyanidioschyzon merolae (strain NIES-3377 / 10D) (Unicellular red alga): psbA (Q85G59), psbD (Q85G27)
- Cyanidium caldarium (Red alga): psbA (O19895), psbD (Q9TM47)
- Cyanophora paradoxa: psbA (P12719), psbD (P48079)
- Cycas taitungensis (Prince sago) (Cycas taiwaniana): psbA (A6H5E4), psbD (A6H5G6)
- Daucus carota (Wild carrot): psbA (Q0G9Y2), psbD (Q0G9W7)
- Dioscorea elephantipes (Elephant's foot yam) (Testudinaria elephantipes): psbA (A6MMI8), psbD (A6MMK2)
- Draba nemorosa (Woodland whitlowgrass): psbA (A4QL00), psbD (A4QL14)
- Drimys granadensis: psbA (Q06H17), psbD (Q06H02)
- Dumortiera hirsuta (Liverwort) (Marchantia hirsuta): psbA (Q9TNF7)
- Ectocarpus siliculosus (Brown alga) (Conferva siliculosa): psbA (P24726)
- Emiliania huxleyi (Coccolithophore) (Pontosphaera huxleyi): psbA (Q4G3F2), psbD (Q4G395)
- Eucalyptus globulus subsp. globulus (Tasmanian blue gum): psbA (Q49L18), psbD (Q49L03)
- Euglena gracilis: psbA (P06631), psbD (P31557)
- Fagopyrum esculentum subsp. ancestrale (Wild buckwheat): psbD (B2XWK0)
- Galdieria sulphuraria (Red alga): psbA (P24725), psbD (P28253)
- Gloeobacter violaceus (strain ATCC 29082 / PCC 7421): psbA1 (Q7M7A9), psbA2 (Q7NJX5), psbA4 (Q7NH81)
- Glycine max (Soybean) (Glycine hispida): psbA (P02957), psbD (Q2PMT8)
- Gnetum parvifolium (Small-leaved jointfir) (Gnetum scandens var. parvifolium): psbA (A6BM28)
- Gossypium barbadense (Sea Island cotton) (Hibiscus barbadensis): psbA (A0ZZ15), psbD (A0ZZ30)
- Gossypium hirsutum (Upland cotton) (Gossypium mexicanum): psbA (P69564), psbD (Q2L902)
- Gracilaria tenuistipitata var. liui (Red alga): psbA (Q6B929), psbD (Q6B918)
- Guillardia theta (Cryptophyte) (Cryptomonas phi): psbA (O78446), psbD (O78427)
- Guizotia abyssinica (Niger) (Ramtilla): psbD (B2LMI8)
- Helianthus annuus (Common sunflower): psbA (Q1KXX9), psbD (Q1KXW4)
- Heterocapsa niei (Dinoflagellate) (Cachonina niei): psbA (Q9MSC0)
- Heterocapsa pygmaea (Dinoflagellate): psbA (Q9MSC1)
- Heterocapsa rotundata (Dinoflagellate) (Amphidinium rotundatum): psbA (Q9MSC2)
- Heterosigma akashiwo (Chromophytic alga) (Heterosigma carterae): psbA (Q32389)
- Heterosigma akashiwo (strain CCMP452 / OLISTH): psbD1 (B2XTH7)
- Heterosigma akashiwo (strain NIES-293 / 8280G21-1): psbD1 (B2XT21)
- Hordeum vulgare (Barley): psbA (P05337), psbD (P11849)
- Huperzia lucidula (Shining clubmoss) (Lycopodium lucidulum): psbA (Q5SCW8)
- Illicium oligandrum (Star anise): psbA (A6MMS4), psbD (A6MMT9)
- Ipomoea purpurea (Common morning glory) (Pharbitis purpurea): psbA (A7Y395), psbD (A7Y3C4)
- Jasminum nudiflorum (Winter jasmine): psbA (Q06RF1), psbD (Q06RD6)
- Karenia mikimotoi (Red tide dinoflagellate) (Gymnodinium mikimotoi): psbA (Q9TJ82)
- Kryptoperidinium triquetrum (Dinoflagellate) (Heterocapsa triquetra): psbA (Q9XQV1)
- Lactuca sativa (Garden lettuce): psbA (P69557), psbD (Q56P05)
- Landoltia punctata (Dotted duckmeat) (Spirodela oligorrhiza): psbA (P27201)
- Lemna minor (Common duckweed): psbA (A9L976), psbD (A9L991)
- Lepidium virginicum (Virginia pepperweed): psbA (A4QL86), psbD (A4QLA1)
- Liriodendron tulipifera (Tuliptree) (Tulip poplar): psbA (Q0G9N9), psbD (Q0G9M4)
- Lobularia maritima (Sweet alyssum) (Alyssum maritimum): psbA (A4QLH5), psbD (A4QLI9)
- Lolium perenne (Perennial ryegrass): psbA (A8Y9F0), psbD (A8Y9F5)
- Lotus japonicus (Lotus corniculatus var. japonicus): psbA (Q9BBU3), psbD (Q9BBT0)
- Magnolia fraseri var. pyramidata (Pyramid magnolia) (Magnolia pyramidata): psbA (O98736)
- Manihot esculenta (Cassava) (Jatropha manihot): psbA (B1NWD0), psbD (B1NWE5)
- Marchantia polymorpha (Common liverwort) (Marchantia aquatica): psbA (P06402), psbD (P06404)
- Mastigocladus laminosus (Fischerella sp.): psbA (Q9S3W5)
- Medicago sativa (Alfalfa): psbA (P04998)
- Mesostigma viride (Green alga): psbA (Q9MUW0), psbD (Q9MUW2)
- Microchaete diplosiphon (Fremyella diplosiphon): psbA (P07063)
- Microcystis aeruginosa: psbA (P51764)
- Microcystis aeruginosa (strain NIES-843 / IAM M-2473): psbA1 (B0JIS8)
- Morus indica (Mulberry): psbA (Q09X37), psbD (Q09X22)
- Nandina domestica (Heavenly bamboo): psbA (Q09FY1), psbD (Q09FW6)
- Nasturtium officinale (Watercress) (Rorippa nasturtium-aquaticum): psbA (A4QLR3), psbD (A4QLS8)
- Nephroselmis olivacea (Green alga): psbA (Q9TL35), psbD (Q9TL00)
- Nicotiana debneyi (Debney's tobacco): psbA (P69561)
- Nicotiana plumbaginifolia (Leadwort-leaved tobacco) (Tex-Mex tobacco): psbA (P69562)
- Nicotiana sylvestris (Wood tobacco) (South American tobacco): psbA (Q3C1G3), psbD (Q3C1I4)
- Nicotiana tabacum (Common tobacco): psbA (P69556), psbD (P69686)
- Nicotiana tomentosiformis (Tobacco): psbA (Q33C59), psbD (Q33C42)
- Nostoc punctiforme (strain ATCC 29133 / PCC 73102): psbD1 (B2IVV1)
- Nostoc sp. (strain PCC 7120 / SAG 25.82 / UTEX 2576): psbA1 (P46242), psbA2 (P31694), psbA5 (Q8YQS7), psbD1 (Q8XFA5)
- Nuphar advena (Common spatterdock) (Nuphar lutea subsp. advena): psbD (Q4FFP2)
- Nymphaea alba (White water-lily) (Castalia alba): psbA (Q6EW68), psbD (Q6EW53)
- Oenothera argillicola (Appalachian evening primrose): psbA (B0Z4K6), psbD (B0Z4M2)
- Oenothera biennis (German evening primrose) (Onagra biennis): psbA (B0Z4U0), psbD (B0Z4V6)
- Oenothera elata subsp. hookeri (Hooker's evening primrose) (Oenothera hookeri): psbA (P83756), psbD (Q9MTN1)
- Oenothera glazioviana (Large-flowered evening primrose) (Oenothera erythrosepala): psbA (B0Z524), psbD (B0Z540)
- Oenothera parviflora (Small-flowered evening primrose) (Oenothera cruciata): psbA (B0Z5A8), psbD (B0Z5C4)
- Olimarabidopsis pumila (Dwarf rocket) (Arabidopsis griffithiana): psbA (A4QJR4), psbD (A4QJS8)
- Oltmannsiellopsis viridis (Marine flagellate) (Oltmannsiella viridis): psbA (Q20ET2), psbD (Q20EU7)
- Oryza nivara (Indian wild rice) (Oryza sativa f. spontanea): psbA (Q6ENJ7), psbD (Q6ENJ1)
- Oryza sativa (Rice): psbA (P0C432), psbD (P0C435)
- Oryza sativa subsp. indica (Rice): psbA (P0C433), psbD (P0C436)
- Oryza sativa subsp. japonica (Rice): psbA (P0C434), psbD (P0C437)
- Ostreococcus tauri (Marine green alga): psbA1 (Q0P3J1), psbD (Q0P3Q0)
- Oxybasis rubra (Red goosefoot) (Chenopodium rubrum): psbA (P69565)
- Palmaria palmata (Dulse) (Rhodymenia palmata): psbA (O98733)
- Panax ginseng (Korean ginseng): psbA (Q68S26), psbD (Q68S11)
- Parasynechococcus marenigrum (strain WH8102): psbA1 (Q7TTJ7), psbA2 (Q7U669), psbA3 (Q7U4Z3), psbD1 (Q7TTI2)
- Paulinella chromatophora (Freshwater filose amoeba): psbD1 (B1X3H4)
- Pelargonium hortorum (Common geranium) (Pelargonium inquinans x Pelargonium zonale): psbA (Q06FY1), psbD (Q06FW1)
- Petunia hybrida (Petunia): psbA (P04999)
- Phaeodactylum tricornutum (strain CCAP 1055/1): psbA (A0T0G9), psbD (A0T097)
- Phalaenopsis aphrodite subsp. formosana (Moth orchid): psbA (Q3BAR4), psbD (Q3BAP5)
- Phaseolus vulgaris (Kidney bean) (French bean): psbA (Q01366), psbD (A4GGA2)
- Physcomitrium patens (Spreading-leaved earth moss) (Physcomitrella patens): psbD (Q6YXN8)
- Picea abies (Norway spruce) (Picea excelsa): psbA (P50155)
- Picosynechococcus sp. (strain ATCC 27264 / PCC 7002 / PR-6) (Agmenellum quadruplicatum): psbA1 (B1XM24), psbA2 (B1XMC3), psbA3 (B1XIP3), psbD1 (P20898)
- Pinus contorta (Shore pine) (Lodgepole pine): psbA-A (P69550)
- Pinus koraiensis (Korean pine): psbA (Q85WS3), psbD (Q85WW5)
- Pinus thunbergii (Japanese black pine) (Pinus thunbergiana): psbA (P69551), psbD (P41644)
- Piper cenocladum (Ant piper): psbA (Q06GT0), psbD (Q06GR5)
- Pisum sativum (Garden pea) (Lathyrus oleraceus): psbA (P06585), psbD (P06006)
- Platanus occidentalis (Sycamore) (American plane tree): psbA (Q09G66), psbD (Q09G51)
- Pleurastrum terricola (Filamentous green alga) (Leptosira terrestris): psbA (A6YGB8), psbD (A6YG76)
- Populus alba (White poplar): psbA (Q14FH6), psbD (Q14FG2)
- Populus deltoides (Eastern poplar) (Eastern cottonwood): psbA (P36491), psbD (Q9XQA8)
- Populus trichocarpa (Western balsam poplar) (Populus balsamifera subsp. trichocarpa): psbA (A4GYN9), psbD (A4GYQ4)
- Porphyra purpurea (Red seaweed) (Ulva purpurea): psbA (P51212), psbD (P51357)
- Prochlorococcus marinus (strain AS9601): psbA1 (A2BP21)
- Prochlorococcus marinus (strain MIT 9215): psbA (A8G5N5)
- Prochlorococcus marinus (strain MIT 9301): psbA (A3PAU3)
- Prochlorococcus marinus (strain MIT 9303): psbA1 (A2C6Q1)
- Prochlorococcus marinus (strain MIT 9312): psbA1 (Q31A92)
- Prochlorococcus marinus (strain MIT 9313): psbA1 (Q7TTH6), psbD (Q7V6I0)
- Prochlorococcus marinus (strain MIT 9515): psbA1 (A2BUK1)
- Prochlorococcus marinus (strain NATL1A): psbA1 (A2C057)
- Prochlorococcus marinus (strain NATL2A): psbA1 (Q46JV2)
- Prochlorococcus marinus (strain SARG / CCMP1375 / SS120): psbA (P46895)
- Prochlorococcus marinus subsp. pastoris (strain CCMP1986 / NIES-2087 / MED4): psbA (Q7V365)
- Prochlorothrix hollandica: psbA1 (P15191), psbD (P51766)
- Prorocentrum micans (Red tide dinoflagellate): psbA (Q9TM72)
- Psilotum nudum (Whisk fern) (Lycopodium nudum): psbA (Q8WI36), psbD (Q8WI19)
- Pyropia yezoensis (Susabi-nori) (Porphyra yezoensis): psbA (Q1XDS5), psbD (Q1XDD0)
- Ranunculus macranthus (Large buttercup): psbD (Q4FFP1)
- Rhodomonas salina (Pyrenomonas salina): psbA (A6MVT2)
- Saccharum hybrid (Sugarcane): psbA (Q6L3B5), psbD (Q6L3B1)
- Saccharum officinarum (Sugarcane): psbA (P0C157), psbD (Q6ENY1)
- Secale cereale (Rye): psbA (P10510), psbD (P10803)
- Selaginella uncinata (Blue spike-moss) (Lycopodium uncinatum): psbA (Q2WGI0)
- Sinapis alba (White mustard) (Brassica hirta): psbA (P11848)
- Solanum bulbocastanum (Ornamental nightshade): psbA (Q2MIK7), psbD (Q2MIJ2)
- Solanum lycopersicum (Tomato) (Lycopersicon esculentum): psbA (Q2MIC0), psbD (Q2MIA5)
- Solanum nigrum (Black nightshade): psbA (P69563)
- Solanum tuberosum (Potato): psbA (Q2VEJ6), psbD (Q2VEI1)
- Sorghum bicolor (Sorghum) (Sorghum vulgare): psbA (A1E9Q4), psbD (A1E9Q9)
- Spinacia oleracea (Spinach): psbA (P69560), psbD (P06005)
- Staurastrum punctulatum (Green alga) (Cosmoastrum punctulatum): psbA (Q32RX1), psbD (Q32RT0)
- Stigeoclonium helveticum (Green alga): psbA (Q06SD2), psbD (Q06SH5)
- Synechococcus elongatus: psbA1 (P0A445), psbA2 (P0A447)
- Synechococcus elongatus (strain ATCC 33912 / PCC 7942 / FACHB-805) (Anacystis nidulans R2): psbA1 (P04996), psbA2 (P04997), psbD1 (P11005)
- Synechococcus phage S-PM2: psbD (Q7Y4H2)
- Synechococcus phage S-RSM2: psbD (Q6H956)
- Synechococcus phage S-WHM1: psbD (Q6H952)
- Synechococcus phage syn9: psbD (Q0QZ08)
- Synechococcus sp. (strain ATCC 27144 / PCC 6301 / SAUG 1402/1) (Anacystis nidulans): psbA1 (Q5N5R2), psbA2 (Q5N4D2), psbA3 (Q5N337), psbD1 (Q5N3Q7), psbD2 (Q5MZ82)
- Synechococcus sp. (strain CC9311): psbA1 (Q0I7J2), psbA2 (Q0I912), psbA3 (Q0I910), psbD1 (Q0I6Z7)
- Synechococcus sp. (strain CC9605): psbA1 (Q3AM89), psbA3 (Q3AKT2), psbD1 (Q3AH25)
- Synechococcus sp. (strain CC9902): psbA1 (Q3AYB8), psbA2 (Q3AV15), psbD1 (Q3B038)
- Synechococcus sp. (strain JA-2-3B'a(2-13)) (Cyanobacteria bacterium Yellowstone B-Prime): psbA1 (Q2JPR2), psbA2 (Q2JP67), psbD1 (Q2JKT8)
- Synechococcus sp. (strain JA-3-3Ab) (Cyanobacteria bacterium Yellowstone A-Prime): psbA1 (Q2JTJ2), psbA2 (Q2JTT0), psbA3 (Q2JTM8), psbD1 (Q2JRJ5)
- Synechococcus sp. (strain RCC307): psbA1 (A5GTY4), psbA2 (A5GTY5), psbD1 (A5GQK3)
- Synechococcus sp. (strain WH7803): psbA1 (A5GIM7), psbA2 (A5GJU5), psbD1 (A5GMA8)
- Synechocystis sp. (strain ATCC 27184 / PCC 6803 / Kazusa): psbA1 (P07826), psbA2 (P16033), psbD (P09192)
- Synechocystis sp. (strain PCC 6714) (Aphanocapsa sp. (strain PCC 6714)): psbA (P14660)
- Tetradesmus obliquus (Green alga) (Acutodesmus obliquus): psbA (Q1KVU8), psbD (Q1KVW6)
- Thalassiosira pseudonana (Marine diatom) (Cyclotella nana): psbA (A0T0W2), psbD (A0T0T0)
- Thermostichus vulcanus (Synechococcus vulcanus): psbA (P51765), psbD (D0VWR8)
- Thermosynechococcus vestitus (strain NIES-2133 / IAM M-273 / BP-1): psbA1 (P0A444), psbA2 (P0A446), psbA3 (Q8DIV4), psbD1 (Q8CM25)
- Trichodesmium erythraeum (strain IMS101): psbA1 (Q11A00), psbA3 (Q10VK7), psbD (Q116J3)
- Trichormus azollae (Anabaena azollae): psbA (P29270)
- Trichormus variabilis (strain ATCC 29413 / PCC 7937) (Anabaena variabilis): psbA1 (Q3MCT0), psbA2 (Q3MAB1), psbA3 (Q3MB78), psbA6 (Q3M5L6), psbD1 (Q3MA59)
- Trieres chinensis (Marine centric diatom) (Odontella sinensis): psbA (P49460), psbD (P49478)
- Triticum aestivum (Wheat): psbA (P12463), psbD (Q36814)
- Tupiella akineta (Green alga) (Pseudendoclonium akinetum): psbA (Q3ZJ60), psbD (Q3ZJ46)
- Vicia faba (Broad bean) (Faba vulgaris): psbA (P13910)
- Vigna unguiculata (Cowpea): psbA (Q33282)
- Vitis vinifera (Grape): psbA (Q0ZJ40), psbD (Q0ZJ25)
- Welwitschia mirabilis (Tree tumbo) (Welwitschia bainesii): psbD (B2Y1U5)
- Zea mays (Maize): psbA (P48183), psbD (P48184)
- Zygnema circumcarinatum (Green alga): psbA (Q32RM3), psbD (Q32RM5)
